Polyethylene Glycols
Bos taurus, Comparative Toxicogenomics Database, MeSH D011092

Interactions in context:
- Polyethylene Glycols promotes the reaction [Copper results in increased activity of SOD1 protein] (PMID 17070914)

Effects on cell and tissue processes:
- [CAT protein binds to Polyethylene Glycols] inhibits the reaction [Ethanol results in decreased anterior neuropore closure], in Embryo, Mammalian, Neural Tube (PMID 26074427)
- [CAT protein binds to Polyethylene Glycols] inhibits the reaction [Ethanol results in decreased embryonic body morphogenesis], in Embryo, Mammalian, Torso (PMID 26074427)
- [CAT protein co-treated with Polyethylene Glycols] inhibits the reaction [Ethanol results in decreased head morphogenesis], in Embryo, Mammalian, Head (PMID 26074427)
- [CAT protein binds to Polyethylene Glycols] inhibits the reaction [Ethanol results in decreased somite development], in Embryo, Mammalian, Somites (PMID 26074427)
